Ednrb (MGI:MGI:102720)
GO-CAM causal activity model. Organism: Mus musculus.

Annotated activities:
- Ednrb has endothelin receptor activity; occurs in renal proximal convoluted tubule [mutant phenotype: PMID 11413164]
- Ednrb has endothelin receptor activity [direct assay: PMID 12441350]
- Ednrb acts causally upstream of or within posterior midgut development (results in development of gut) [mutant phenotype: PMID 8582288]
- Ednrb acts causally upstream of or within regulation of pH [mutant phenotype: PMID 11413164]
- Ednrb acts causally upstream of or within neural crest cell migration (results in movement of melanoblast) [mutant phenotype: PMID 10591209]
- Ednrb acts causally upstream of or within pigmentation [mutant phenotype: PMID 2379821]
- Ednrb acts causally upstream of or within developmental pigmentation [mutant phenotype: PMID 15322542]
- Ednrb acts causally upstream of or within melanocyte differentiation [direct assay: PMID 9012511]
- Ednrb acts causally upstream of or within G protein-coupled receptor signaling pathway [genetic interaction: PMID 12441350]
- Ednrb acts causally upstream of or within peripheral nervous system development (results in development of foregut) [mutant phenotype: PMID 8582288]
- Ednrb acts causally upstream of or within peripheral nervous system development (results in development of gut) [mutant phenotype: PMID 8582288]
- Ednrb acts causally upstream of or within regulation of blood pressure [mutant phenotype: PMID 10626068]
- Ednrb acts causally upstream of or within neural crest cell migration (occurs in gut; results in movement of neuroblast (sensu Vertebrata)) [mutant phenotype: PMID 10591209]
- Ednrb has protein binding; input Edn1 [physical interaction: PMID 12441350]